A KEGG ortholog group

Pathways
Oxidative phosphorylation (map00190)
Metabolic pathways (map01100)
Thermogenesis (map04714)
Retrograde endocannabinoid signaling (map04723)
Non-alcoholic fatty liver disease (map04932)
Alzheimer disease (map05010)
Parkinson disease (map05012)
Amyotrophic lateral sclerosis (map05014)
Huntington disease (map05016)
Prion disease (map05020)
Pathways of neurodegeneration - multiple diseases (map05022)
Chemical carcinogenesis - reactive oxygen species (map05208)
Diabetic cardiomyopathy (map05415)

Modules
NADH dehydrogenase (ubiquinone) 1 alpha subcomplex (M00146)

Diseases
Mitochondrial complex I deficiency (H00473)

The ortholog described above: NADH dehydrogenase (ubiquinone) 1 alpha subcomplex subunit 10
KEGG ortholog K03954
Symbol: NDUFA10

Genes in model organisms
Homo sapiens (human): NDUFA10
Mus musculus (house mouse): Ndufa10
Drosophila melanogaster (fruit fly): ND-42
Caenorhabditis elegans (nematode): nuo-4
Rattus norvegicus (rat): Ndufa10l1, Ndufa10
Danio rerio (zebrafish): ndufa10

Cross-references
TC: 3.D.1.6

References
Loeffen JL et al. cDNA of eight nuclear encoded subunits of NADH:ubiquinone oxidoreductase: human complex I cDNA characterization completed. Biochem Biophys Res Commun 253:415-22 (1998) PMID:9878551
